Curated chemical-gene interactions, Comparative Toxicogenomics Database
Organism: Pelophylax nigromaculatus

The compound results in increased expression of mRNA:
- DIO3, KLF9, MMP2, SHH, THIBZ, THRB (PMID 29146198)

Interactions in context:
- 4,4'-bisphenol F inhibits the reaction [the compound results in increased expression of DIO3 mRNA] (PMID 29146198)
- bisphenol A inhibits the reaction [the compound results in increased expression of DIO3 mRNA] (PMID 29146198)
- bisphenol S inhibits the reaction [the compound results in increased expression of DIO3 mRNA] (PMID 29146198)
- 4,4'-bisphenol F affects the reaction [the compound results in increased expression of KLF9 mRNA] (PMID 29146198)
- bisphenol A inhibits the reaction [the compound results in increased expression of KLF9 mRNA] (PMID 29146198)
- bisphenol S affects the reaction [the compound results in increased expression of KLF9 mRNA] (PMID 29146198)
- 4,4'-bisphenol F inhibits the reaction [the compound results in increased expression of MMP2 mRNA] (PMID 29146198)
- bisphenol S inhibits the reaction [the compound results in increased expression of MMP2 mRNA] (PMID 29146198)
- 4,4'-bisphenol F inhibits the reaction [the compound results in increased expression of SHH mRNA] (PMID 29146198)
- bisphenol A promotes the reaction [the compound results in increased expression of SHH mRNA] (PMID 29146198)
- bisphenol S inhibits the reaction [the compound results in increased expression of SHH mRNA] (PMID 29146198)
- 4,4'-bisphenol F affects the reaction [the compound results in increased expression of THIBZ mRNA] (PMID 29146198)
- bisphenol A affects the reaction [the compound results in increased expression of THIBZ mRNA] (PMID 29146198)
- bisphenol S affects the reaction [the compound results in increased expression of THIBZ mRNA] (PMID 29146198)
- 4,4'-bisphenol F affects the reaction [the compound results in increased expression of THRB mRNA] (PMID 29146198)
- bisphenol A affects the reaction [the compound results in increased expression of THRB mRNA] (PMID 29146198)
- bisphenol S affects the reaction [the compound results in increased expression of THRB mRNA] (PMID 29146198)

Effects on cell and tissue processes:
- [cyproconazole affects regulation of thyroid hormone generation] which affects the abundance of the compound, in Tissues (PMID 30639745)

Compound: Triiodothyronine (MeSH D014284)
